MNXR147844: cyanohydrin ketone-lyase

Reaction: cyanide + H(+) + Ketone = Cyanohydrin
Mass and charge balanced.
Compounds:
- cyanide (MNXM1107738; chebi:17514), CN, charge -1, SMILES [C-]#N
- H(+) (MNXM1; mnx:PROTON), H, charge 1, SMILES [H+]
- Ketone (MNXM736418; keggC:C01450), CO*2, charge 0, SMILES [*]C([*])=O
- Cyanohydrin (MNXM728222; keggC:C05712), C2HNO*2, charge 0, SMILES [*]C([*])(O)C#N
EC numbers: 4.1.2.10 ((R)-mandelonitrile lyase); 4.1.2.11 (hydroxymandelonitrile lyase); 4.1.2.46 (aliphatic (R)-hydroxynitrile lyase); 4.1.2.47 ((S)-hydroxynitrile lyase)

The same reaction in each source database:
- KEGG R02811 (cyanohydrin ketone-lyase): Cyanohydrin <=> Ketone + Cyanide ion
